L-threonine degradation via aldolase pathway in Eremothecium gossypii (strain ATCC 10895 / CBS 109.51 / FGSC 9923 / NRRL Y-1056) (Yeast) (Ashbya gossypii)

Class: Amino-acid degradation

Sub-pathway: acetaldehyde and glycine from L-threonine
Step 1 of 1: Low-specificity L-threonine aldolase, gene GLY1 (AFR366W), UniProt O74267, EC 4.1.2.48
  L-threonine = acetaldehyde + glycine [RHEA:19625]
  L-allo-threonine = acetaldehyde + glycine [RHEA:26209]
  Cofactors: pyridoxal 5'-phosphate
